Pathway: 2-deoxy-D-ribose 1-phosphate degradation
Organism: Pyrobaculum islandicum (strain DSM 4184 / JCM 9189 / GEO3)

Class: Carbohydrate degradation

Sub-pathway: D-glyceraldehyde 3-phosphate and acetaldehyde from 2-deoxy-alpha-D-ribose 1-phosphate
Step 2 of 2: Deoxyribose-phosphate aldolase, gene deoC (Pisl_1295), UniProt A1RU26, EC 4.1.2.4
  2-deoxy-D-ribose 5-phosphate = D-glyceraldehyde 3-phosphate + acetaldehyde [RHEA:12821]
  Location: Cytoplasm
  Evidence for the pathway: by sequence model
